Automatic matches of the figure's words to Homo sapiens gene names (unchecked): CSF2, LAMC2, CA5A, CAV2, CAV1, CAV3, NLRP5, B3GNT2, MICE, VILL

Caption: a A timeline of key breakthroughs and milestone events in the research history of meningeal lymphatic vessels and meningeal lymphatic drainage (1628: Gaspare Aselli made the initial discovery of the lymphatic system4; 1787: Giovanni Paolo Mascagni meticulously documented human dura mater’s mLVs6; 2012: Lliff. et al. made the initial discovery of the glymphatic system14; 2015: groundbreaking research by Dr. Alitalo’s16 and Dr. Kipnis’s teams17 independently demonstrated that mLVs are capable of draining CSF and clearing macromolecules. 2017: Absinta et al. initially discovered mLVs in humans and nonhuman primates86; 2019: Ahn et al. discovered that basal mLVs are more suitable for draining CSF than dorsal mLVs78; 2022: Jacob et al. discovered that CAV mLVs connect the Glymphatic system80;2024: Yoon et al. identified the NPLP as a key site for CSF drainage.82). b CSF circulation. ① Schematic diagram of the structure of the choroid plexus, with red arrows indicating CSF secretion and blue arrows indicating the pathways of CSF absorption. ② Relationships between the brain parenchyma, subarachnoid space, and venous sinuses, with red arrows indicating CSF secretion and blue arrows indicating the pathways of CSF absorption. ③ Perineural space, with blue arrows indicating the pathways of CSF absorption. ④ Schematic diagram of the microstructure of dCLNs, with blue arrows indicating the absorption of CSF. (Created with BioRender.com)
Paper: Meningeal lymphatic drainage: novel insights into central nervous system disease. Qiang Zhang, et al. Signal Transduct Target Ther. 2025;10(NA). PMC12050339, F1
Pathway figure: Meningeal lymphatic drainage: novel insights into central nervous system disease
